Antitoxin YefM (yefM, b2017, UniProt P69346)

Organism: Escherichia coli K-12 MG1655
General function: transcription, DNA-templated
Specific function: Antitoxin component of a toxin-antitoxin (TA) module. Antitoxin that counteracts the effect of the YoeB toxin. YefM binds to the promoter region of the yefM-yeoB operon to repress transcription, YeoB acts as a corepressor.

Gene Ontology
Function: negative regulation of transcription, DNA-templated; sequence-specific DNA binding; single-species biofilm formation; toxic substance binding; transcription, DNA-templated